mapk9 (ZFIN:ZDB-GENE-091117-28)
GO-CAM causal activity model. Organism: Danio rerio.

Annotated activities:
- mapk9 acts causally upstream of or within convergent extension involved in gastrulation [PMID 20564202]